Relations of Homo sapiens KLHL25 in Comparative Toxicogenomics Database, through Pathway Commons
Gene-to-gene relations here were derived automatically, often by joining two papers through a shared chemical. They need not mean that one gene acts on the other.

KLHL25 is affected by CGP 52608 [PMID 28238834]; Licochalcone B [PMID 33647349]; Resveratrol [PMID 23557933]; Zinc deficiency [PMID 18593933]; acrylamide [PMID 28959563, 32763439]; aflatoxin B1 [PMID 27153756, 30157460]; aristolochic acid A [PMID 33212167]; atrazine [PMID 22378314]; benzo[a]pyrene [PMID 27901495]; bisphenol A [PMID 31601247]; cisplatin [PMID 27594783]; naphthoquinone [PMID 23811387]; paracetamol [PMID 21420995]; trichostatin A [PMID 28542535]; urethane [PMID 28818685].
KLHL25 is in a complex with RORA.